malonic acid
Homo sapiens, Comparative Toxicogenomics Database, MeSH C030290

Malonic acid results in increased expression of mRNA:
- PPARGC1A (PMID 23056435)

Effects on cell and tissue processes:
- [Ribavirin affects carboxylic acid metabolic process] which results in increased abundance of malonic acid, in Lung, Cell Line, Tumor (PMID 36529159)
- malonic acid results in increased cell death, in Nervous System, Cell Line, Tumor (PMID 15964487)
